Pathway figure: Molecular aspects of BMAA-induced neurodegeneration mechanisms
Paper: Cellular and Molecular Aspects of the β-N-Methylamino-l-alanine (BMAA) Mode of Action within the Neurodegenerative Pathway: Facts and Controversy. Nicolas Delcourt, et al. Toxins (Basel). 2018 Jan;10(1):6. PMC5793093, Figure 2

Caption: Molecular aspects of BMAA-induced neurodegeneration mechanisms. At a glutamatergic synapse, BMAA toxin binds to ionotropic (iGluR) and metabotropic (mGluR) receptors. Their activation leads to a significant increase in intracellular Ca2+, directly via iGluR and indirectly via mGluR (PLC signaling). This Ca2+i increase promotes ER stress and cell apoptosis. In parallel, inhibition of PP2A induces hyperphosphorylation of Tau protein, which produces tangle degeneration. Finally, the Xc− system is a cystine/glu cotransport that is highjacked by BMAA to penetrate the postsynaptic neuron. Once in the cytoplasm, the toxin is likely to insert into the neosynthesized cellular proteins and to cause the aggregation of misfolded proteins that leads to neuronal death. GRP78: 78 kDa glucose-regulated protein; GSK-3: glycogen synthase kinase-3; iGluR: ionotropic glu receptors; mGluR: metabotropic glu receptors; PLC: phospholipase C; PP2A: protein phosphatase 2A; S1P: sphingosine-1-phosphate; Tau: Tubulin-associated unit; Src: proto-oncogene tyrosine-protein kinase; TDP-43: TAR DNA-binding protein 43.
